A KEGG ortholog group

Name of this ortholog: insulin growth factor-like family member
KEGG ortholog K25559
Symbol: IGFL

## Genes in model organisms
* Homo sapiens (human): IGFL2, IGFL1, IGFL3, IGFL4
